EC 2.6.1.44: alanine--glyoxylate transaminase

Other names: AGT; alanine--glyoxylate aminotransferase
Class: Transferases (EC 2.-.-.-) > Transferring nitrogenous groups (EC 2.6.-.-) > Transaminases (EC 2.6.1.-)
Reaction catalysed:
- glyoxylate + L-alanine = glycine + pyruvate
Rhea reactions: glyoxylate + L-alanine = glycine + pyruvate (RHEA:24248); 2-oxobutanoate + L-alanine = (2S)-2-aminobutanoate + pyruvate (RHEA:77355)
Comments:
- With one component of the animal enzyme, 2-oxobutanoate can replace glyoxylate.
- A second component also catalyzes the reaction of EC 2.6.1.51.
Cofactors recorded on its proteins: pyridoxal 5'-phosphate (26)
Pathways recorded on its proteins:
- Amino-acid biosynthesis; glycine biosynthesis; glycine from glyoxylate (2)
- Photosynthesis; C4 acid pathway (2)
- Amino-acid degradation; L-alanine degradation via transaminase pathway; pyruvate from L-alanine (2)
- Amino-acid degradation; L-kynurenine degradation; kynurenate from L-kynurenine (2)

Swiss-Prot proteins (26 in 16 organisms):
- Aedes aegypti (Yellowfever mosquito) (Culex aegypti): AGT (Q3LSM4), HKT (Q0IG34)
- Anopheles gambiae (African malaria mosquito): HKT (Q7PRG3)
- Arabidopsis thaliana (Mouse-ear cress): AGT2 (Q940M2), AGT3 (Q94AL9), At3g08860 (Q9SR86), GGAT1 (Q9LR30), GGAT2 (Q9S7E9), AGT1 (Q56YA5)
- Bos taurus (Bovine): AGXT2 (Q17QF0)
- Callithrix jacchus (White-tufted-ear marmoset) (Simia Jacchus): AGXT (P31029)
- Dictyostelium discoideum (Social amoeba): agxt (Q54GT6)
- Drosophila melanogaster (Fruit fly): Agxt (Q9W3Z3)
- Felis catus (Cat) (Felis silvestris catus): AGXT (P41689)
- Homo sapiens (Human): AGXT (P21549), AGXT2 (Q9BYV1)
- Mus musculus (Mouse): Agxt (O35423), Agxt2 (Q3UEG6)
- Oryctolagus cuniculus (Rabbit): AGXT (P31030)
- Pongo abelii (Sumatran orangutan) (Pongo pygmaeus abelii): AGXT (Q5RDP0), AGXT2 (Q5RFA3)
- Rattus norvegicus (Rat): Agxt (P09139), Agxt2 (Q64565)
- Saccharomyces cerevisiae (strain ATCC 204508 / S288c) (Baker's yeast): AGX1 (P43567)
- Triticum aestivum (Wheat): P84188
- Zea mays (Maize): P84187
